A lipid-related gene of Arabidopsis thaliana (LIPID MAPS Proteome Database).

EC Number: 3.1.1.-
Similarity: Belongs to the 'GDSL' lipolytic enzyme family. {ECO:0000305}.
Subcellular Location: Secreted {ECO:0000305}.
BioCyc pathways: triacylglycerol degradation
GO function: hydrolase activity, acting on ester bonds (IEA)
GO process: lipid catabolic process (IEA)
GO component: extracellular region (IEA)
Domains: Lipase, GDSL

Name of this entry: AT5G22810, GDSL esterase/lipase (Arabidopsis thaliana).